Curated chemical-gene interactions, Comparative Toxicogenomics Database
Organism: Homo sapiens

The compound binds to protein:
- PPARA, PPARG (PMID 11779144)

Compound: clinofibrate (MeSH C006231)
